Valsartan
Oryctolagus cuniculus, Comparative Toxicogenomics Database, MeSH D000068756

Interactions in context:
- Valsartan inhibits the reaction [Nitroglycerin results in increased localization of AGT protein] (PMID 15753949)
